Organism: Homo sapiens
Category: Drug Action

Description:
Ponatinib is a tyrosine kinase inhibitor used to treat chronic myelogenous leukemia (CML), a cancer characterized by increased and unregulated growth of white blood cells in the bone marrow and the accumulation of these cells in the blood. The cause of CML pathophysiology is the BCR-ABL fusion protein - the result of a genetic abnormality known as the Philadelphia chromosome in which Abelson Murine Leukemia viral oncogene homolog 1 (ABL1) translocates within the Breakpoint Cluster Region (BCR) gene on chromosome 22. BCR-ABL is a cytoplasm-targeted constitutively active tyrosine kinase that activates several oncogenic pathways which promote increased cell proliferation and survival including the MAPK/ERK Pathway, the JAK-STAT Pathway, and the PI3K/Akt pathway. Ponatinib is considered a third generation BCR-ABL inhibitor (Imatinib being the progenitor) due to its effectiveness against the T315I mutation in BCR-ABL. For greater detail of some of the signalling pathways inhibited by BCR-ABL inhibition, refer to the pathway titled BCR-ABL Action in CML Pathogenesis.

Regulation:
Ras activates (+) RAF
BCR-ABL/GRB2/GAB2/SOS1 complex (BCR-ABL1, GRB2, GAB2, SOS1) activates (+) Ras
MEK activates (+) MAPK
RAF activates (+) MEK
BCR-ABL/CRK/CRKL/CBL/PI3K complex (CRKL, BCR-ABL1, CRK, CBL, PIK3R1) activates (+) Akt
BCR-ABL/GRB2/GAB2/SOS1 complex (BCR-ABL1, GRB2, GAB2, SOS1) activates (+) BCR-ABL/CRK/CRKL/CBL/PI3K complex (CRKL, BCR-ABL1, CRK, CBL, PIK3R1)
Akt inhibits (-) FOXO
S-phase kinase-associated protein 2 (SKP2) inhibits (-) cyclin-dependent kinase inhibitor 1B
Akt activates (+) S-phase kinase-associated protein 2 (SKP2)
Serine/threonine-protein kinase mTOR (MTOR) activates (+) 70 kDa ribosomal protein S6 kinase
Akt activates (+) Serine/threonine-protein kinase mTOR (MTOR)
Bcl2-associated agonist of cell death (BAD) inhibits (-) Bcl-2-like protein 1 (BCL2L1)
Akt inhibits (-) Bcl2-associated agonist of cell death (BAD)
E3 ubiquitin-protein ligase Mdm2 (MDM2) inhibits (-) Cellular tumor antigen p53 (TP53)
Akt activates (+) E3 ubiquitin-protein ligase Mdm2 (MDM2)
BCR-ABL/GRB2/GAB2/SOS1 complex (BCR-ABL1, GRB2, GAB2, SOS1) activates (+) Tyrosine-protein kinase JAK2 (JAK2)
BCR-ABL/GRB2/GAB2/SOS1 complex (BCR-ABL1, GRB2, GAB2, SOS1) activates (+) STAT5A homodimer complex
Tyrosine-protein kinase JAK2 (JAK2) activates (+) STAT5A homodimer complex
Tyrosine-protein kinase JAK2 (JAK2) activates (+) Myc proto-oncogene protein (MYC)
Ponatinib inhibits (-) BCR-ABL

Proteins:
Ras; RAF; MEK; MAPK; Akt; S-phase kinase-associated protein 2 (SKP2, Q13309); E3 ubiquitin-protein ligase CBL (CBL, P22681); Serine/threonine-protein kinase mTOR (MTOR, P42345); Ribosomal protein S6 kinase beta-1 (RPS6KB1, P23443); Phosphatidylinositol 3-kinase regulatory subunit alpha (PIK3R1, P27986); Bcl2-associated agonist of cell death (BAD, Q92934); GRB2-associated-binding protein 2 (GAB2, Q9UQC2); Cyclin-dependent kinase inhibitor 1B (CDKN1B, P46527); Bcl-2-like protein 1 (BCL2L1, Q07817); Growth factor receptor-bound protein 2 (GRB2, P62993); Cellular tumor antigen p53 (TP53, P04637); Tyrosine-protein kinase JAK2 (JAK2, O60674); Signal transducer and activator of transcription 5A (STAT5A, P42229); Myc proto-oncogene protein (MYC, P01106); Son of sevenless homolog 1 (SOS1, Q07889); Adapter molecule crk (CRK, P46108); Bcr-abl1 fusion protein (BCR-ABL1, A8E194); E3 ubiquitin-protein ligase Mdm2 (MDM2, Q00987); FOXO; Crk-like protein (CRKL, P46109)

Metabolites:
Ponatinib

References:
PMID 17853901, PMID 21098337, PMID 22156549, PMID 29126136, PMID 1322798, PMID 10051406, PMID 8491186, PMID 10068651, PMID 9628581, PMID 16554811, PMID 22827337, PMID 11868160, PMID 17143285, PMID 1630456, PMID 8378094, PMID 8657152, PMID 8361759, PMID 15461802

Pathway: Ponatinib Inhibition of BCR-ABL New (SMP0031700, PW032598)